Reaction: H+ + NADPH + 5alpha-Pregnan-3alpha,21-diol-20-one <-> NADP+ + 5alpha-Pregnan-3alpha,20alpha,21-triol (SABIO-RK)

Homo sapiens: 20alpha-hydroxysteroid dehydrogenase (EC 1.1.1.149), AKR1C1 (Q04828). Source: Selective and potent inhibitors of human 20alpha-hydroxysteroid dehydrogenase (AKR1C1) that metabolizes neurosteroids derived from progesterone (PMID 12604236).
  - H+ + NADPH + 5alpha-Pregnan-3alpha,21-diol-20-one => NADP+ + 5alpha-Pregnan-3alpha,20alpha,21-triol; recombinant; pH 7, 25 °C; kcat 0.001667 s^-1, concentration(NADPH) 0.0001 M, concentration(5alpha-Pregnan-3alpha,21-diol-20-one) 1e-05 M